Kinetic measurements of one enzymatic reaction
Homo sapiens: carnitine O-acetyltransferase (EC 2.3.1.7).
  forward direction; rate law Michaelis-Menten; pH 8, 37 °C; concentration(Octanoyl-CoA) 1e-05 to 0.0002 M, Km(Octanoyl-CoA) 5.03e-05 M, Vmax 0.0003833 mol s^-1 g^-1, concentration(L-Carnitine) 0.001 M
  reverse direction; rate law Michaelis-Menten; pH 8, 25 °C; concentration(Coenzyme A) 0.00019 M, Km(L-Octanoylcarnitine) 0.00139 M
Homo sapiens: carnitine O-acetyltransferase (EC 2.3.1.7), CRAT (P43155). Source: Purification and properties of carnitine acetyltransferase from human liver (PMID 2351134).
  forward direction; tissue liver; rate law Michaelis-Menten; pH 8, 37 °C; concentration(L-Carnitine) 0.0001 to 0.002 M, concentration(Octanoyl-CoA) 0.0001 M, Km(L-Carnitine) 0.000148 M, Vmax 0.0003833 mol s^-1 g^-1
Rattus norvegicus: carnitine O-acetyltransferase (EC 2.3.1.7), Crat (Q704S8). Source: Redesign of carnitine acetyltransferase specificity by protein engineering (PMID 15155769).
  forward direction; tissue testis; recombinant; pH 7.8, 30 °C; Vmax 7.5e-07 mol s^-1 g^-1, concentration(L-Carnitine) 0 to 0.0015 M, Km(Octanoyl-CoA) 2.47e-05 M, Vmax/Km(L-Carnitine) 0.0008333 l g^-1 s^-1, Km(L-Carnitine) 0.000964 ± 0.00012 M, Vmax/Km(Octanoyl-CoA) 0.03033 l g^-1 s^-1, concentration(Octanoyl-CoA) 0 to 0.0001 M, Vmax 8.833e-07 ± 1.333e-07 mol s^-1 g^-1
  forward direction; tissue testis; concentration(Octanoyl-CoA) 0 to 0.0001 M, Vmax/Km(Octanoyl-CoA) 1 l g^-1 s^-1, Vmax/Km(L-Carnitine) 0.1017 l g^-1 s^-1, Km(L-Carnitine) 8.6e-05 M, Km(Octanoyl-CoA) 1.09e-05 M, Vmax 1.088e-05 ± 1.833e-06 mol s^-1 g^-1, Vmax 8.7e-06 ± 1.767e-06 mol s^-1 g^-1, concentration(L-Carnitine) 0 to 0.0015 M

Reaction: L-Carnitine + Octanoyl-CoA <-> Coenzyme A + L-Octanoylcarnitine (SABIO-RK)